N(7)-methylguanine-tRNA biosynthesis in Haemophilus influenzae (strain PittEE)

Class: tRNA modification

Member: tRNA (guanine-N(7)-)-methyltransferase, gene trmB (CGSHiEE_01300), UniProt A5UAE5, EC 2.1.1.33
  guanosine(46) in tRNA + S-adenosyl-L-methionine = N(7)-methylguanosine(46) in tRNA + S-adenosyl-L-homocysteine [RHEA:42708]
  Function: Catalyzes the formation of N(7)-methylguanine at position 46 (m7G46) in tRNA.
  Evidence for the pathway: by sequence model
